Reactions and enzymes of one metabolic pathway
1. 5-methyltetrahydrofolate + NAD+ = 5,10-methylenetetrahydrofolate + NADH + H+
   enzyme: methylenetetrahydrofolate reductase [NAD(P)H] (EC 1.5.1.20) [Saccharomyces cerevisiae S288C MET12; Bacillus subtilis subsp. subtilis str. 168 yitJ]; methylenetetrahydrofolate reductase (NADPH) (EC 1.5.1.53) [Homo sapiens MTHFR; Mus musculus Mthfr; Saccharomyces cerevisiae S288C MET13]; methylenetetrahydrofolate reductase (NADH) (EC 1.5.1.54) [Escherichia coli K-12 metF; Arabidopsis thaliana MTHFR1, MTHFR2]
   note: natural substrates
   ids: KEGG R07168; MetaCyc 1.5.1.20-RXN_WOP,RXN-22438; SABIO-RK 9210; BRENDA BR36896_WOP
2. 5-methyltetrahydrofolate + L-homocysteine = tetrahydrofolate + L-methionine
   enzyme: methionine synthase (EC 2.1.1.13) [Homo sapiens MTR; Mus musculus Mtr; Escherichia coli K-12 metH]; 5-methyltetrahydropteroyltriglutamate-homocysteine S-methyltransferase (EC 2.1.1.14) [Saccharomyces cerevisiae S288C MET6; Escherichia coli K-12 metE; Arabidopsis thaliana MS1, MS2, MS3; Bacillus subtilis subsp. subtilis str. 168 metE]
   note: natural substrates
   ids: KEGG R00946; MetaCyc HOMOCYSMETB12-RXN; SABIO-RK 1260; BRENDA BR40552
3. 5,6,7,8-tetrahydrofolate + NADP+ = 7,8-dihydrofolate + NADPH + H+
   enzyme: dihydrofolate reductase (EC 1.5.1.3) [Homo sapiens DHFR2, DHFR; Mus musculus Dhfr; Saccharomyces cerevisiae S288C DFR1; Escherichia coli K-12 folA, folM; Arabidopsis thaliana THY-1, THY-2; Bacillus subtilis subsp. subtilis str. 168 dfrA]; pteridine reductase (EC 1.5.1.33); 6,7-dihydropteridine reductase (EC 1.5.1.34) [Homo sapiens QDPR; Mus musculus Qdpr; Escherichia coli K-12 nfsB]; methylenetetrahydrofolate dehydrogenase (NADP+) (EC 1.5.1.5) [Homo sapiens MTHFD1, MTHFD2L; Mus musculus Mthfd1, Mthfd2l; Saccharomyces cerevisiae S288C ADE3, MIS1; Escherichia coli K-12 folD; Arabidopsis thaliana FOLD1, FOLD2, FOLD3, FOLD4; Bacillus subtilis subsp. subtilis str. 168 folD]; dihydromonapterin reductase (EC 1.5.1.50) [Escherichia coli K-12 folM]; methylenetetrahydrofolate reductase (NADPH) (EC 1.5.1.53) [Homo sapiens MTHFR; Mus musculus Mthfr; Saccharomyces cerevisiae S288C MET13]
   note: NADH (see R00936); natural substrates
   ids: KEGG R00939; MetaCyc DIHYDROFOLATEREDUCT-RXN,RXN-19329; SABIO-RK 100; BRENDA BR36900
4. 5,10-methylenetetrahydrofolate + dUMP = dihydrofolate + dTMP
   enzyme: thymidylate synthase (EC 2.1.1.45) [Homo sapiens TYMS; Mus musculus Tyms; Saccharomyces cerevisiae S288C CDC21; Escherichia coli K-12 thyA; Arabidopsis thaliana THY-1, THY-2; Bacillus subtilis subsp. subtilis str. 168 thyA1, thyA2]
   note: natural substrates
   ids: KEGG R02101; MetaCyc THYMIDYLATESYN-RXN; SABIO-RK 88; BRENDA BR43900,BS319728
5. ATP + formate + tetrahydrofolate = ADP + phosphate + 10-formyltetrahydrofolate
   enzyme: formate-tetrahydrofolate ligase (EC 6.3.4.3) [Homo sapiens MTHFD1, MTHFD1L; Mus musculus Mthfd1, Mthfd1l; Saccharomyces cerevisiae S288C ADE3, MIS1; Arabidopsis thaliana THFS]
   note: natural substrates
   ids: KEGG R00943; MetaCyc FORMATETHFLIG-RXN; SABIO-RK 51; BRENDA BR140,BS441068
6. 5,10-methylenetetrahydrofolate + glycine + H2O = tetrahydrofolate + L-serine
   enzyme: glycine hydroxymethyltransferase (EC 2.1.2.1) [Homo sapiens SHMT1, SHMT2; Mus musculus Shmt1, Shmt2; Saccharomyces cerevisiae S288C SHM2, SHM1; Escherichia coli K-12 glyA; Arabidopsis thaliana SHM4, SHM5, SHM6, SHM7, SHM1, SHM2, SHM3; Bacillus subtilis subsp. subtilis str. 168 glyA]
   note: natural substrates
   ids: KEGG R00945; MetaCyc GLYOHMETRANS-RXN; SABIO-RK 95; BRENDA BR40573
7. glycine + tetrahydrofolate + NAD+ = 5,10-methylenetetrahydrofolate + NH3 + CO2 + NADH
   enzyme: aminomethyltransferase (EC 2.1.2.10) [Homo sapiens AMT; Mus musculus Amt; Saccharomyces cerevisiae S288C GCV1; Escherichia coli K-12 gcvT; Arabidopsis thaliana GDCST; Bacillus subtilis subsp. subtilis str. 168 gcvT]; glycine cleavage system (EC 1.4.1.27); glycine dehydrogenase (aminomethyl-transferring) (EC 1.4.4.2) [Homo sapiens GLDC; Mus musculus Gldc; Saccharomyces cerevisiae S288C GCV2; Escherichia coli K-12 gcvP; Arabidopsis thaliana GLDP1, GLDP2; Bacillus subtilis subsp. subtilis str. 168 gcvPA, gcvPB]
   note: multienzyme system   multi-step reaction (see R03425+R04125+R03815); Degradation of glycine to ammonia, CO2 and a C1 unit.; natural substrates, multi-step reaction
   ids: KEGG R01221; MetaCyc GCVMULTI-RXN; SABIO-RK 1451; BRENDA BR53167
8. 5,10-methylenetetrahydrofolate + NADP+ = 5,10-methenyltetrahydrofolate + NADPH + H+
   enzyme: methylenetetrahydrofolate dehydrogenase (NAD+) (EC 1.5.1.15) [Homo sapiens MTHFD2L, MTHFD2; Mus musculus Mthfd2l, Mthfd2; Saccharomyces cerevisiae S288C MTD1]; methylenetetrahydrofolate dehydrogenase (NADP+) (EC 1.5.1.5) [Homo sapiens MTHFD1, MTHFD2L; Mus musculus Mthfd1, Mthfd2l; Saccharomyces cerevisiae S288C ADE3, MIS1; Escherichia coli K-12 folD; Arabidopsis thaliana FOLD1, FOLD2, FOLD3, FOLD4; Bacillus subtilis subsp. subtilis str. 168 folD]
   note: natural substrates
   ids: KEGG R01220; MetaCyc METHYLENETHFDEHYDROG-NADP-RXN; SABIO-RK 73; BRENDA BR36902,BS454753
9. 5,10-methenyltetrahydrofolate + H2O = 10-formyltetrahydrofolate
   enzyme: methenyltetrahydrofolate cyclohydrolase (EC 3.5.4.9) [Homo sapiens MTHFD1, MTHFD2L, MTHFD2; Mus musculus Mthfd1, Mthfd2l, Mthfd2; Saccharomyces cerevisiae S288C ADE3, MIS1; Escherichia coli K-12 folD; Arabidopsis thaliana FOLD1, FOLD2, FOLD3, FOLD4; Bacillus subtilis subsp. subtilis str. 168 folD]
   note: natural substrates
   ids: KEGG R01655; MetaCyc METHENYLTHFCYCLOHYDRO-RXN; SABIO-RK 74; BRENDA BR22746
10. 5,10-methenyltetrahydrofolate + H2O = 5-formyltetrahydrofolate
   enzyme: methenyltetrahydrofolate cyclohydrolase (EC 3.5.4.9) [Homo sapiens MTHFD1, MTHFD2L, MTHFD2; Mus musculus Mthfd1, Mthfd2l, Mthfd2; Saccharomyces cerevisiae S288C ADE3, MIS1; Escherichia coli K-12 folD; Arabidopsis thaliana FOLD1, FOLD2, FOLD3, FOLD4; Bacillus subtilis subsp. subtilis str. 168 folD]; aminomethyltransferase (EC 2.1.2.10) [Homo sapiens AMT; Mus musculus Amt; Saccharomyces cerevisiae S288C GCV1; Escherichia coli K-12 gcvT; Arabidopsis thaliana GDCST; Bacillus subtilis subsp. subtilis str. 168 gcvT]; no enzyme assigned
   note: natural substrates
   ids: KEGG R02300; MetaCyc RXN-6321; SABIO-RK 2262; BRENDA BS372118
11. ATP + 5-formyltetrahydrofolate = ADP + phosphate + 5,10-methenyltetrahydrofolate
   enzyme: 5-formyltetrahydrofolate cyclo-ligase (EC 6.3.3.2) [Homo sapiens MTHFS; Mus musculus Mthfs; Saccharomyces cerevisiae S288C FAU1; Escherichia coli K-12 ygfA; Arabidopsis thaliana 5FCL]
   note: natural substrates
   ids: KEGG R02301; MetaCyc 5-FORMYL-THF-CYCLO-LIGASE-RXN; SABIO-RK 2263; BRENDA BR127,BS453763
Gene names in square brackets are Swiss-Prot proteins with that EC number.

Pathway: folate transformations II (plants) (MetaCyc pathway; reactions matched in BKMS-react)